decanoate + reduced [NADPH--hemoprotein reductase] + O2 = 10-hydroxydecanoate + oxidized [NADPH--hemoprotein reductase] + H2O + H(+)
Rhea reaction RHEA:75283

Left side:
- decanoate: CHEBI:27689; formula C10H19O2, charge -1; SMILES CCCCCCCCCC(=O)[O-]
- reduced [NADPH--hemoprotein reductase]: GENERIC:11964; reactive part FMNH2 (CHEBI:57618)
- O2 [dioxygen]: CHEBI:15379; formula O2, charge 0; SMILES O=O
Right side:
- 10-hydroxydecanoate [10-hydroxycaprate]: CHEBI:11305; formula C10H19O3, charge -1; SMILES O=C([O-])CCCCCCCCCO
- oxidized [NADPH--hemoprotein reductase]: GENERIC:11965; reactive part FMN (CHEBI:58210)
- H2O [water]: CHEBI:15377; formula H2O, charge 0; SMILES O
- H(+) [hydron]: CHEBI:15378; formula H, charge 1; SMILES [H+]
Reaction SMILES (left to right): CCCCCCCCCC(=O)[O-].CC1=C(C)C=C2C(=C1)NC1=C(NC(=O)NC1=O)N2C[C@H](O)[C@H](O)[C@H](O)COP(=O)([O-])[O-].O=O>>O=C([O-])CCCCCCCCCO.CC1=C(C)C=C2C(=C1)/N=C1/C(=O)[N-]C(=O)N=C1N2C[C@H](O)[C@H](O)[C@H](O)COP(=O)([O-])[O-].[H]O[H].[H+]
Status: approved, chemically balanced.
Gene Ontology function: GO:0140981 medium-chain fatty acid omega-hydroxylase activity
Cross-references: MetaCyc RXN-11325
Specific form of: an omega-methyl-medium-chain fatty acid + reduced [NADPH--hemoprotein reductase] + O2 = an omega-hydroxy-medium-chain fatty acid + oxidized [NADPH--hemoprotein reductase] + H2O + H(+) (RHEA:75279)

Enzymes curated in Swiss-Prot (5 proteins, 5 organisms):
- Oryctolagus cuniculus (Rabbit): CYP4B1, Cytochrome P450 4B1 (P15128; physiological direction left-to-right; experimental; PMID:9675139, PMID:31801692)
- Petunia hybrida (Petunia): CYP76B9, Lauric acid 10-hydroxylase (Q14T82; physiological direction left-to-right; experimental; PMID:17213671)
- Homo sapiens (Human): CYP4B1, Cytochrome P450 4B1 (P13584; physiological direction left-to-right; by similarity)
- Mus musculus (Mouse): Cyp4b1, Cytochrome P450 4B1 (Q64462; physiological direction left-to-right; by similarity)
- Rattus norvegicus (Rat): Cyp4b1, Cytochrome P450 4B1 (P15129; physiological direction left-to-right; by similarity)

Literature: PMID:17213671
